Pathway figure: Compound VI inhibits the proliferation of MCF-7 cells by modulating estrogen receptor signaling via the nuclear factorKB (NFKB) pathway
Paper: Benzoquinone from Fusarium pigment inhibits the proliferation of estrogen receptor-positive MCF-7 cells through the NF-κB pathway via estrogen receptor signaling. Lixiang Zheng, et al. Int J Mol Med. 2017 Jan;39(1):39-46. PMC5179178, F8
Possible Homo sapiens genes, matched automatically to the figure's text: VEGFA, NFKB1, VEGFC, PGF, BAX, CCND1, VEGFB, VEGFD, BCL2

Caption: Compound VI inhibits the proliferation of MCF-7 cells by modulating estrogen receptor signaling via the nuclear factor-κB (NF-κB) pathway.
